Caption: IDH enzyme isoforms and metabolic pathway
Paper: IDH mutant high-grade gliomas. Santosh Valvi, et al. Front Mol Neurosci. 2025;18(NA). PMC12425978, F1
Pathway figure: IDH mutant high-grade gliomas
